dimetilan
Drosophila melanogaster, Comparative Toxicogenomics Database, MeSH C005951

Dimetilan results in increased mutagenesis of gene:
- w (PMID 7968576)
